An enzyme class
Reactions measured:
- Myristoyl-CoA + Glycylpeptide <-> Coenzyme A + N-Tetradecanoylglycylpeptide

EC 2.3.1.97, glycylpeptide N-tetradecanoyltransferase (SABIO-RK enzyme)
Other names: tetradecanoyl-CoA:glycylpeptide N-tetradecanoyltransferase; peptide N-myristoyltransferase; myristoyl-CoA-protein N-myristoyltransferase; myristoyl-coenzyme A:protein N-myristoyl transferase; myristoylating enzymes; protein N-myristoyltransferase
Class: Transferases > Acyltransferases > Acyltransferases